Teprenone (JP18/INN)
KEGG drug D01827
Also called: Selbex (TN)

Properties:
- Formula: C23H38O
- Exact mass: 330.2923
- Mol weight: 330.55

Efficacy:
- Anti-ulcerative, Mucosal protectant

Interactions:
- Drug interaction

Class:
- Gastrointestinal agent
- DG01975  Agents for peptic ulcer
- DG02008  Gastric mucosal protectant

Classification:
- Anatomical Therapeutic Chemical (ATC) classification > A ALIMENTARY TRACT AND METABOLISM > A02 DRUGS FOR ACID RELATED DISORDERS > A02B DRUGS FOR PEPTIC ULCER AND GASTRO-OESOPHAGEAL REFLUX DISEASE (GORD) > A02BX Other drugs for peptic ulcer and gastro-oesophageal reflux disease (GORD) > A02BX15 Teprenone
- Therapeutic category of drugs in Japan > 2  Agents affecting individual organs > 23  Digestive organ agents > 232  Peptic ulcer agents > 2329  Others
- Classification of Japanese OTC drugs > Agents for digestive organs > 11 Stomachics
- Risk category of Japanese OTC drugs > Second-class OTC drugs > Inorganic and organic chemicals > Teprenone
- Drug groups > Gastrointestinal agent > DG01975  Agents for peptic ulcer > DG02008  Gastric mucosal protectant
- Drugs listed in the Japanese Pharmacopoeia > Chemicals
- Rx-to-OTC switch list in Japan [br08314.html]

Comment:
- Same as: C13297
- Therapeutic category: 2329
- ATC code: A02BX15
- Product: D01827<JP>

Cross-references:
- CAS: 6809-52-5
- PubChem: 7848889
- ChEBI: 31649
- LigandBox: D01827
- NIKKAJI: J24.196B
